Pathway figure: Synthetic Methods for the Preparation of Conformationally Restricted Analogues of Nicotine
Paper: Synthetic Methods for the Preparation of Conformationally Restricted Analogues of Nicotine. Biswajit Panda, et al. Molecules. 2021 Dec;26(24):7544. PMC8706964, S22

Caption: Synthesis of conformationally restricted nicotine analogue 22 developed in 2001 by Rapoport and co-workers []. The catalytic species involved in the synthetic pathway are indicated in blue, and sub-stoichiometric metal species used as additives are depicted in red.
